DLX1/DLX2 may influence MAPT via WNT or GABA signaling pathway
Epigenome-wide DNA methylation profiling in Progressive Supranuclear Palsy reveals major changes at DLX1. Axel Weber, et al. Nat Commun. 2018;9:2929. PMC6062504, Fig. 6

Pathway analysis. The pathway proposed was deduced from in silico literature mining for functional interactions of the differentially methylated genes. The network was consolidated by verification of each interaction in the published literature. Hypermethylated genes are depicted in blue and hypomethylated genes are given in orange. Note that DLX1/DLX2 may influence MAPT either via the WNT (brown) or via the GABA signaling (green) pathway (for details see text)

Text mining of the figure suggests these Homo sapiens genes: SLIT1, CUX2, DLX1, LHX8, DLX2, WNT1, GABRA5, WNT10A, GABRB3, GABRD, MAPT
